Ortholog: protein giant-lens (argos)
KEGG ortholog K02104
Symbol: AOS

## Pathways
- MAPK signaling pathway - fly (map04013)
- Dorso-ventral axis formation (map04320)

## Genes in model organisms
- Drosophila melanogaster (fruit fly): aos

## Cross-references
- GO: 0005154 0048019

## References
- Freeman M et al. The argos gene encodes a diffusible factor that regulates cell fate decisions in the Drosophila eye. Cell 69:963-75 (1992) PMID:1606617
- Klein DE et al. Argos inhibits epidermal growth factor receptor signalling by ligand sequestration. Nature 430:1040-4 (2004) doi:10.1038/nature02840
